RARS1
Organism: Homo sapiens
Identifier: P54136
Protein name: Arginine--tRNA ligase, cytoplasmic

Regulation collected from pathway and interaction resources:
1. MAP3K14 (Mitogen-activated protein kinase kinase kinase 14) acts on RARS1 [PhosphoPoint, SPIKE; PMID 14743216, 17145710]
2. MYC (Myc proto-oncogene protein) activates RARS1 [SPIKE; PMID 17093053]
3. microRNAs without a cited paper, each targets the mRNA of RARS1: hsa-miR-16 [miR2Disease]
4. Binding partners, no direction known: AIMP1 [BioGRID, HINT, HPRD, HuRI, Lit-BM-17; PMID 10358004, 17443684, 25288775, 33961781]; EPRS1 [HINT, HPRD, IntAct; PMID 33961781, 9556618, 10801842]; LARS1 [HINT, IntAct; PMID 16055448, 33961781]; QARS1 [HINT, HPRD, Lit-BM-17; PMID 10801842, 25288775, 33961781]; VMA22 [HINT, IntAct; PMID 33961781, 32296183]

Intercellular roles and location: intracellular